Caption: Biosynthetic pathway of mycolic acids in Mtb and site of action of anti-TB drugs. The saturated α-alkyl chain (C24 or C26 in Mtb) and the meromycoloyl chain (C50–C62) are synthesized by fatty-acid synthase-I (FAS-I) and fatty-acid synthase-II (FAS-II), respectively. The initial substrates of FAS-II are medium length keto-acyl-ACP resulting from the condensation by the Mtb FabH protein of the acyl-CoA products of FAS-I with malonyl-ACP. After reduction by the β-keto-acyl-ACP reductase MabA, dehydration by the (3R)-hydroxyl-dehydratases HadAB and HadBC and reduction by the enoyl-CoA reductase InhA, either the β-ketoacyl-ACP synthase KasA or KasB catalyzes the condensation of the resulting product with malonyl-ACP units, thereby initiating the next round of elongation. Methyltransferases and other as yet unknown enzymes modify the meromycolyl chain introducing double bonds, cyclopropyl, hydroxy, methoxy, and keto functionalities. These two chains are coupled together via Claisen condensation by the acyl-AMP ligase FadD32 and the polyketide synthase Pks13. Upon release from Pks13, reduction by CmrA yields mycolic acids, which are then translocated to the periplasm under the form of TMM by partially elucidated translocation machinery involving the essential integral membrane transporter, MmpL3, and attached to AG or another molecule of TMM to form TDM, by the antigen 85 complex. The sites of action of Mtb inhibitors are indicated. Drugs presently or formerly used in the clinical treatment of TB are in red; inhibitors under development are in blue (see ). THL, thiolactomycin; PZA, pyrazinamide.
Paper: The Mycobacterial Cell Envelope—Lipids. Mary Jackson. Cold Spring Harb Perspect Med. 2014 Oct;4(10):a021105. PMC4200213, F4
Pathway figure: Biosynthetic pathway of mycolic acids in Mtb and site of action of anti-TB drugs
